TNFSF9 (Homo sapiens): relations recorded in Comparative Toxicogenomics Database
Gene-to-gene relations here were derived automatically, often by joining two papers through a shared chemical. They need not mean that one gene acts on the other.

TNFSF9 has its expression controlled by NOG [PMID 27188386].
TNFSF9 is affected by (-)-anisomycin [PMID 18241849, 24247028]; (S)-colchicine [PMID 24211769]; 2,3,7,8-tetrachlorodibenzodioxine [PMID 11007951, 14761676, 15310856, 20819909, 33387578]; 5-aza-2'-deoxycytidine [PMID 16367923]; 7,12-dimethyltetraphene [PMID 21527772]; Arsenic [PMID 19962721]; Arsenic Trioxide [PMID 17530438]; Copper [PMID 20971185]; Delta(9)-tetrahydrocannabinol [PMID 29691375]; Licochalcone B [PMID 33647349]; MeIQx [PMID 20816883]; S-(1,2-dichlorovinyl)-L-cysteine [PMID 35811015]; Silver [PMID 26014281]; Vincristine [PMID 23649840]; Zinc deficiency [PMID 18593933]; acrylamide [PMID 28959563, 32763439]; actinomycin D [PMID 21527772]; adefovir pivoxil [PMID 25596134]; adenine [PMID 24211769]; aflatoxin B1 [PMID 20106945, 21527772, 22100608, 27153756, 32234424]; aldehyde [PMID 25014914]; all-trans-retinoic acid [PMID 33167477]; aristolochic acid A [PMID 33212167]; avobenzone [PMID 31016361]; benzo[a]pyrene [PMID 20064835, 20106945, 21632981, 22316170, 27901495, 32234424].
TNFSF9 is affected by benzo[a]pyrene diol epoxide I [PMID 19150397]; butanal [PMID 26079696]; cadmium atom [PMID 31738976]; cadmium dichloride [PMID 25596134]; camptothecin [PMID 17374387]; chloroacetaldehyde [PMID 25596134]; cidofovir anhydrous [PMID 25596134]; cisplatin [PMID 19561079, 24211769, 25596134, 27392435, 27594783]; cobalt dichloride [PMID 19376846]; copper(II) sulfate [PMID 19549813]; cyclophosphamide [PMID 21527772]; cyclosporin A [PMID 20106945, 25562108, 25596134]; daunorubicin [PMID 17374387]; deoxynivalenol [PMID 24247028]; diallyl trisulfide [PMID 34995734]; dieldrin [PMID 31068361]; dioxygen [PMID 20880076, 25596134, 26516004]; dorsomorphin [PMID 27188386]; endosulfan [PMID 29391264, 30090376]; entinostat [PMID 19759901, 26272509, 27188386]; ethanol [PMID 28986285]; etoposide [PMID 17374387]; fluoride salt [PMID 19962721]; formaldehyde [PMID 20655997, 23649840]; genistein [PMID 18847459].
TNFSF9 is affected by ifosfamide [PMID 25596134]; ionomycin [PMID 19759901]; iron dichloride [PMID 35984750]; lead(0) [PMID 28903495]; lipopolysaccharide [PMID 26582142, 35811015]; mercury dibromide [PMID 26272509, 27188386]; methotrexate [PMID 17400583]; methyl methanesulfonate [PMID 21527772]; methylmercury chloride [PMID 28001369]; methylmercury compound [PMID 22129749]; naphthoquinone [PMID 23811387]; ochratoxin A [PMID 30559759]; p-chloromercuribenzoic acid [PMID 26272509, 27188386]; panobinostat [PMID 27188386]; paracetamol [PMID 29067470]; pentanal [PMID 26079696]; phenylmercury acetate [PMID 26272509, 27188386]; pinostrobin [PMID 37777166]; potassium bromate [PMID 30559759]; propanal [PMID 26079696]; silicon dioxide [PMID 19073995, 25351596]; silver molecular entity [PMID 30096344]; sodium arsenite [PMID 29301061, 34032870]; temozolomide [PMID 31758290]; thapsigargin [PMID 24247028].
TNFSF9 is affected by trichostatin A [PMID 19759901, 24935251]; urethane [PMID 28818685]; valproic acid [PMID 23179753, 24383497, 24935251, 25979313, 26272509, 27188386 and 2 more]; vorinostat [PMID 19759901, 27188386]; zoledronic acid [PMID 25596134].